ASXL2
Organism: Homo sapiens
Identifier: Q76L83
Protein name: Putative Polycomb group protein ASXL2

Regulation collected from pathway and interaction resources:
1. ATM (Serine-protein kinase ATM) acts on ASXL2 [SPIKE; PMID 17525332]
2. FOXP3 (Forkhead box protein P3) regulates transcription of ASXL2 [HTRIdb; PMID 20554955]
3. hsa-miR-15a-5p targets the mRNA of ASXL2 [miRecords; PMID 18362358]
4. hsa-miR-16 targets the mRNA of ASXL2 [miRecords; PMID 18362358]
5. Binding partners, no direction known: MBD6 [HINT, HuRI, IntAct; PMID 33961781, 32296183]; PRPF40A [HPRD, SPIKE; PMID 15231748, 16713569]

Intercellular roles and location: intracellular
SIGNOR pathways: Acute Myeloid Leukemia